Automatic matches of the figure's words to Homo sapiens gene names (unchecked): EGF, SMAD2, RAC1

Caption: Model representing the molecular signaling pathway of WAVE3 contributing to cancer progression and metastasis.
Paper: Elucidating the molecular signaling pathways of WAVE3. Urna Kansakar, et al. Ann Transl Med. 2020 Jul;8(14):900. PMC7396796, F1
Pathway figure: Model representing the molecular signaling pathway of WAVE3 contributing to cancer progression and metastasis
